Relations of Homo sapiens (2-trans,6-cis)-dodeca-2,6-dienoyl-CoA in Recon X, through Pathway Commons
These relations were computed from reaction records, so a cited paper may support only one of the underlying steps.

(2-trans,6-cis)-dodeca-2,6-dienoyl-CoA is produced from (3Z,6Z)-dodecadienoyl-CoA [PMID 2303409, 10407780, 10419495].
(2-trans,6-cis)-dodeca-2,6-dienoyl-CoA is used to produce (3Z,6Z)-dodecadienoyl-CoA [PMID 10407780]; acetyl-CoA(4-) [PMID 20195903, 20490924, 20558530].
(2-trans,6-cis)-dodeca-2,6-dienoyl-CoA reacts with coenzyme A(4-) [PMID 20195903, 20490924, 20558530].